Type: protein
Organism: Homo sapiens

Targets:
1. [this protein] up-regulates Nucleotide-excision_repair (phenotype) (indirect). PMID 24086043
2. [this protein] up-regulates the activity of BRIP1 by binding. PMID 17596542
3. [this protein] up-regulates the activity of POLA1 by binding. PMID 9214288

Regulator: RPA1
Identifier: P27694
Protein name: Replication protein A 70 kDa DNA-binding subunit